PA6 (cpd21626) in ModelSEED biochemistry

Synonyms: HpxB1

KEGG G00251

Formed in:
- CMP-N-acetylneuraminate + PA5 <=> CMP + PA6 (rxn39518)
- CMP-N-acetylneuraminate + PA4 <=> CMP + PA6 (rxn39519)